Reaction class: C1x-C1y:N1y+*+*-*+O2a+O2x:C2y-C1y; C1x-C2a:O2x-*:C2x-C2b; C1y-C1y:C1z+*-*+C8y:C1x+N1y-C1b+N1x; C1y-C2x:C1x-*:C1y+O2x-C2y+O2x; C1y-C2y:C1y+*-*+C7a:C1y+C1y-C1y+C2x; C1y-C8y:C1y+*-*+C1y:C1z+N1y-C8y+N4x; C1z-C8y:C1y-*:C1x+C1y+C8y-C1x+C8y+C8y; C2y-C1y:*-*:C1x+C1y+C2x-C1y+C1y+C2b; N1y-N1x:C1x-*:C1x+C1y-C1x+C1y; N1y-N4x:C5x-*:C1y+C8y-C8y+C8y; O2x-O2x:C1x+*-*+C1y:C1y-C2x
KEGG reaction class RC02201 (atom-type changes at the reaction centre, the different atoms and the matched atoms)

Substrate-product pairs
3-alpha(S)-Strictosidine / Strychnine

Reactions
3-alpha(S)-Strictosidine <=> Strychnine (R08495)

Pathways
Indole alkaloid biosynthesis (rn00901)
Biosynthesis of secondary metabolites (rn01110)
